Drug: Ponalrestat (USAN/INN)
KEGG drug D03806

[Properties]
Formula: C17H12BrFN2O3
Exact mass: 390.0015
Mol weight: 391.19

[Efficacy]
Aldose reductase inhibitor

[Targets]
AKR1B1

[Pathways of the targets]
Fructose and mannose metabolism (hsa00051)
Galactose metabolism (hsa00052)

[Class]
Antidiabetic agent
DG01882  Aldose reductase inhibitor

[Classification]
Drug groups > Antidiabetic agent > DG01882  Aldose reductase inhibitor
Target-based classification of drugs > Enzymes > Oxidoreductases (EC1) > Dehydrogenases > AKR1B1

[Cross-references]
CAS: 72702-95-5
PubChem: 17397894
LigandBox: D03806
NIKKAJI: J22.229A
